Reaction: Laminaribiose (MNXM732732) [side 1] = Laminaribiose (MNXM732732) [side 2]
Mass and charge balanced. Transport between compartments.
Compounds:
- Laminaribiose (MNXM732732; biggM:lmn2)

The same reaction in each source database:
- BiGG: Laminaribiose [model boundary] = Laminaribiose [extracellular]

Names: Laminaribiose exchange

Source identifiers: BiGG EX_lmn2_e
MetaNetX MNXR143020
